Signed pathway graph from Reactome. Organism: Homo sapiens.

- H+ activates or gives rise to (+) 6-Dehydrotestosterone; 2-Dehydrosparteine; TPN; H2O
- O2 activates or gives rise to (+) 6-Dehydrotestosterone; 2-Dehydrosparteine; TPN; H2O
- TPNH activates or gives rise to (+) 6-Dehydrotestosterone; 2-Dehydrosparteine; TPN; H2O
- Sparteine activates or gives rise to (+) 2-Dehydrosparteine; TPN; H2O
- testosterone activates or gives rise to (+) 6-Dehydrotestosterone; H2O; TPN
- CYP3A4 activates or gives rise to (+) TPN
- UniProt:P10635 CYP2D6 activates or gives rise to (+) H2O

Genes (2): CYP2D6, CYP3A4

Pathway: P450 Dehydrogenation of alkanes to form alkenes